Organism: Homo sapiens

Steps (the source gives no order):

Step 1. MAOA:FAD oxidatively deaminates of 5HT
Equation: 5HT + O2 + H2O => 5HIALD + NH4+ + H2O2
Location: cytosol
Catalyst: MAOA:FAD [mitochondrial outer membrane], primary methylamine oxidase activity (EC 1.4.3.21)
Amine oxidase (flavin-containing) A (MAOA) catalyses the oxidative deamination of biogenic and dietary amines, the regulation of which is critical for mental state homeostasis. MAOA, located on the mitochondrial outer membrane and requiring FAD as cofactor (Weyler 1989), preferentially oxidises biogenic amines such as 5-hydroxytryptamine (5HT), dopamine, noradrenaline and adrenaline (latter three not shown here). 5HT is deaminated to 5-hydroxyindolacetaldehyde (5HIALD).
Where:
  5HT = serotonin(1+)
  5HIALD = (5-hydroxyindol-3-yl)acetaldehyde
  MAOA:FAD = complex of MAOA, FAD(3-)
Evidence (PubMed): 2764901, 6408492
Follows, from another pathway: SERT mediates serotonin uptake

Step 2. MAOB inhibitors bind MAOB:FAD
Equation: MAOB:FAD [mitochondrial outer membrane] + MAOB Inhibitors [cytosol] => MAOB:FAD:MAOB Inhibitors [mitochondrial outer membrane]
Monoamine oxidase B inhibitors are used in depression and Parkinson's. Selegiline selective MAOB inhibitor.
Where:
  MAOB:FAD = complex of FAD(3-), MAOB
  MAOB Inhibitors = any of TVP-1012, safinamide, GNF-Pf-695, Parnate®, selegiline
  TVP-1012 = rasagiline [Guide to Pharmacology:6641]
  safinamide = safinamide [Guide to Pharmacology:8291]
  GNF-Pf-695 = moclobemide [Guide to Pharmacology:7428]
  Parnate® = tranylcypromine [Guide to Pharmacology:5281]
  selegiline = selegiline [Guide to Pharmacology:6639]
  MAOB:FAD:MAOB Inhibitors = complex of MAOB:FAD, MAOB Inhibitors
Evidence (PubMed): 21377879, 24139167, 11159700, 15027868, 21680183, 15974574, 15110846

Step 3. MAOA inhibitors bind MAOA:FAD
Equation: MAOA:FAD [mitochondrial outer membrane] + MAOA Inhibitors [cytosol] => MAOA:FAD:MAOA Inhibitors [mitochondrial outer membrane]
Excess neurotransmitters are cleared from post-synaptic cells to prevent their overactivation. Dopamine and serotonin can be enzymatically degraded by monoamine oxidases A and B (MAOA, MAOB respectively). MAOA inhibitors (Fisar et al. 2010, Yoshida et al. 2004, Binda et al. 2008, Jagrat et al. 2014) are synthetic chemical agents that are used for depression (Chiuccariello et al. 2015, Fulton & Benfield 1996, Medvedev et al. 1998, Berlin et al. 1990) and Parkinson's (Mizuno et al. 2019).
Where:
  MAOA Inhibitors = any of GNF-Pf-695, pirlindole, Parnate®, selegiline, toloxatone, isocarboxazid, bifemelane
  pirlindole = pirlindole [Guide to Pharmacology:6638]
  toloxatone = toloxatone [PubChem Compound:34521]
  isocarboxazid = isocarboxazid [Guide to Pharmacology:7204]
  bifemelane = bifemelane [Guide to Pharmacology:11742]
  MAOA:FAD:MAOA Inhibitors = complex of MAOA:FAD, MAOA Inhibitors
Evidence (PubMed): 26316187, 18426226, 31045589, 21680183, 8875133, 1705137, 21200377, 15110846, 9564636

Step 4. MAOB:FAD oxidatively deaminates of PEA
Equation: O2 + H2O + PEA => Phenylacetaldehyde + NH3 + H2O2
Location: cytosol
Catalyst: MAOB:FAD [mitochondrial outer membrane], primary methylamine oxidase activity (EC 1.4.3.21)
At the beginning of this reaction, 1 molecule of 'Oxygen', 1 molecule of 'H2O', and 1 molecule of '2-Phenylethylamine' are present. At the end of this reaction, 1 molecule of 'NH3', 1 molecule of 'H2O2', and 1 molecule of 'Phenylacetaldehyde' are present.
This reaction takes place in the 'mitochondrial outer membrane' and is mediated by the 'amine oxidase activity' of 'MAOB-FAD complex'.
Where:
  PEA = 2-phenylethylamine
Evidence (PubMed): 6788990

Step 5. MAOB:FAD oxidatively deaminates TYR
Equation: O2 + tyramine + H2O => NH3 + HPHAC + H2O2
Location: cytosol
Catalyst: MAOB:FAD [mitochondrial outer membrane], primary methylamine oxidase activity (EC 1.4.3.21)
Monoamine oxidases (MAOA and B), present in the outer mitochondrial membrane, catalyse the oxidation of biogenic amines, releasing hydrogen peroxide (H2O2). H2O2 produced during the oxidative deamination of these amines appears to be involved in the progress of neurodegenerative disorders such as Parkinson disease, presumably via oxidative damage to the mitochondrial membrane. MAOB (also MAOA but not show here), with FAD as cofactor, can deaminate tyramine (TYR), a naturally-occuring monoamine that can act as a catecholamine releasing agent (Pearce & Roth 1985).
Where:
  HPHAC = (4-hydroxyphenyl)acetaldehyde
Evidence (PubMed): 4016087

Members (2): MAOA, MAOB

Pathway: Biogenic amines are oxidatively deaminated to aldehydes by MAOA and MAOB
Reactome R-HSA-141333; GO: xenobiotic metabolic process (GO:0006805)

Part of: Amine Oxidase reactions

Human monoamine oxidases (MAOs) are flavin-containing enzymes that are present on the outer mitochondrial membrane and act on primary, secondary and tertiary amines. In contrast to the P450s which have a large number of isozymes, MAOs number only two isozymes, MAO-A and MAO-B. These gene products share over 70% sequence identity, are approximately 59KDa in size and have overlapping substrates (for example dopamine, tryamine and tryptamine) but each form also has distinct substrate specificities. MAO-A (primary type in fibroblasts) preferentially oxidises serotonin (5-Hydroxytryptamine) whereas MAO-B (primary type in platelets) prefers phenylethylamine. MAOs are of particular clinical interest because of the use of MAO inhibitors (MAOI) as antidepressants or in the treatment of neurodegenerative diseases Benedetti 2001, Beedham 1997).
Evidence (PubMed): 11468017, 9443166